DTMP biosynthesis via salvage pathway in Enterobacter sp. (strain 638)

Class: Pyrimidine metabolism

Sub-pathway: dTMP from thymine
Step 1 of 2: Thymidine phosphorylase, gene deoA (Ent638_0542), UniProt A4W699, EC 2.4.2.4
  thymidine + phosphate = 2-deoxy-alpha-D-ribose 1-phosphate + thymine [RHEA:16037]
  Function: The enzymes which catalyze the reversible phosphorolysis of pyrimidine nucleosides are involved in the degradation of these compounds and in their utilization as carbon and energy sources, or in the rescue of pyrimidine bases for nucleotide synthesis.
  Evidence for the pathway: by sequence model
